BioModels MODEL1006230110: Phillips2008_AscendingArousalSystem_Baseline

Publication: PMID 18805427

This a model from the article:
Sleep deprivation in a quantitative physiologically based model of the ascending arousal system.
Phillips AJ, Robinson PA. J Theor Biol 2008 Dec 21;255(4):413-23 18805427 ,
Abstract:
A physiologically based quantitative model of the human ascending arousal system is used to study sleep deprivation after being calibrated on a small set of experimentally based criteria. The model includes the sleep-wake switch of mutual inhibition between nuclei which use monoaminergic neuromodulators, and the ventrolateral preoptic area. The system is driven by the circadian rhythm and sleep homeostasis. We use a small number of experimentally derived criteria to calibrate the model for sleep deprivation, then investigate model predictions for other experiments, demonstrating the scope of application. Calibration gives an improved parameter set, in which the form of the homeostatic drive is better constrained, and its weighting relative to the circadian drive is increased. Within the newly constrained parameter ranges, the model predicts repayment of sleep debt consistent with experiment in both quantity and distribution, asymptoting to a maximum repayment for very long deprivations. Recovery is found to depend on circadian phase, and the model predicts that it is most efficient to recover during normal sleeping phases of the circadian cycle, in terms of the amount of recovery sleep required. The form of the homeostatic drive suggests that periods of wake during recovery from sleep deprivation are phases of relative recovery, in the sense that the homeostatic drive continues to converge toward baseline levels. This undermines the concept of sleep debt, and is in agreement with experimentally restricted recovery protocols. Finally, we compare our model to the two-process model, and demonstrate the power of physiologically based modeling by correctly predicting sleep latency times following deprivation from experimental data.
This model was taken from the CellML repository and automatically converted to SBML.
The original model was: Phillips AJ, Robinson PA. (2008) - version=1.0
The original CellML model was created by:
Catherine Lloyd
The University of Auckland


Rules and equations
- d(Vv)/dt = (v_vm * Qm + D - Vv) / (tau_v / 3600)
- d(Vm)/dt = (A + v_mv * Qv - Vm) / (tau_m / 3600)
- d(H)/dt = (mu * Qm - H) / chi
- Qv = Qmax / (1 + exp((-(Vv - theta)) / sigma))
- Qm = Qmax / (1 + exp((-(Vm - theta)) / sigma))
- D = v_vc * C + v_vh * H
- C = c0 + cos(omega * (time - alpha))
- omega = 2 * pi / 24

Parameters
Vv = -6; tau_v = 10; v_vm = -1.9; Vm = 0; tau_m = 10; v_mv = -1.9; A = 1; H = 15; chi = 11; mu = 3.6; c0 = 1; alpha = 16
v_vc = -3.2; v_vh = 0.19; Qmax = 100; theta = 10; sigma = 3